EC 2.7.11.17, Ca2+/calmodulin-dependent protein kinase (SABIO-RK enzyme)
Other names: CaM kinase II; ATP:protein phosphotransferase (Ca2+/calmodulin-dependent); ATP:caldesmon O-phosphotransferase; caldesmon kinase; caldesmon kinase (phosphorylating); Ca2+/calmodulin-dependent microtubule-associated protein 2 kinase; Ca2+/calmodulin-dependent protein kinase 1; Ca2+/calmodulin-dependent protein kinase II; Ca2+/calmodulin-dependent protein kinase IV; Ca2+/calmodulin-dependent protein kinase kinase; Ca2+/calmodulin-dependent protein kinase kinase beta; calmodulin-dependent kinase II; CaM kinase; CAM PKII; CaM-regulated serine/threonine kinase; CaMKI; CaMKII; CaMKIV; CaMKKalpha; CaMKKbeta; microtubule-associated protein 2 kinase; STK20
Class: Transferases > Transferring phosphorous-containing groups > Protein-serine/threonine kinases

Reactions measured:
- ATP + Peptide <-> ADP + Phosphopeptide